MNXR171426: N(alpha)-acyl-L-glutamine aminoacylase

Reaction: L-glutamine (MNXM37) + 3-hydroxy-3-methylhexanoate (MNXM747269) = N(2)-(3-hydroxy-3-methylhexanoyl)-L-glutaminate (MNXM747270) + H2O (WATER)
Mass and charge balanced.
Compounds:
- L-glutamine (MNXM37; chebi:58359), C5H10N2O3, charge 0, SMILES NC(=O)CC[C@H]([NH3+])C(=O)[O-]
- 3-hydroxy-3-methylhexanoate (MNXM747269; chebi:143555), C7H13O3, charge -1, SMILES CCCC(C)(O)CC(=O)[O-]
- N(2)-(3-hydroxy-3-methylhexanoyl)-L-glutaminate (MNXM747270; chebi:143556), C12H21N2O5, charge -1, SMILES CCCC(C)(O)CC(=O)N[C@@H](CCC(N)=O)C(=O)[O-]
- H2O (WATER; mnx:WATER), H2O, charge 0, SMILES [H]O[H]
EC numbers: 3.5.1.133 (N(alpha)-acyl-L-glutamine aminoacylase); 3.5.1.ah

The same reaction in each source database:
- MetaCyc RXN-19540: Nalpha-(3-hydroxy-3-methylhexanoyl)-L-glutamine + H2O => 3-hydroxy-3-methylhexanoate + L-glutamine
- Rhea 60036: N(2)-(3-hydroxy-3-methylhexanoyl)-L-glutaminate + H2O = 3-hydroxy-3-methylhexanoate + L-glutamine
- ModelSEED rxn43880: H2O + Nalpha-(3-hydroxy-3-methylhexanoyl)-L-glutamine = L-Glutamine + 3-hydroxy-3-methylhexanoate
